Activation, SHP leads to Inhibition, SREBP1c
Key event relationship 896, AOP-Wiki
Upstream event: Activation, SHP
Downstream event: Inhibition, SREBP1c

Part of:
- NFE2L2/FXR activation leading to hepatic steatosis (AOP 61)